A biochemical reaction

Equation:
11beta,17beta-Dihydroxy-4-androsten-3-one + NADP+ <=> 11beta-Hydroxyandrost-4-ene-3,17-dione + NADPH + H+

Compounds:
* NADPH (C00005, C21H30N7O17P3)
* NADP+ (C00006, C21H29N7O17P3)
* H+ (C00080, H)
* 11beta-Hydroxyandrost-4-ene-3,17-dione (C05284, C19H26O3)
* 11beta,17beta-Dihydroxy-4-androsten-3-one (C18075, C19H28O3)

Substrate-product pairs:
* NADPH / NADP+ (RC00001)
* 11beta-Hydroxyandrost-4-ene-3,17-dione / 11beta,17beta-Dihydroxy-4-androsten-3-one (RC00127)

Pathways:
* Steroid hormone biosynthesis (map00140)

Name of this reaction: 11beta,17beta-dihydroxy-4-androsten-3-one:NADP+ 17-oxidoreductase
KEGG reaction R08980

Enzymes:
* 17beta-estradiol 17-dehydrogenase (EC 1.1.1.62)

Orthologs:
* 17beta-estradiol 17-dehydrogenase (HSD17B1, K00044): human HSD17B1
* 17beta-estradiol 17-dehydrogenase / very-long-chain 3-oxoacyl-CoA reductase (HSD17B12, KAR, K10251): human HSD17B12; budding yeast IFA38; Arabidopsis KCR2, KCR1
* 17beta-estradiol 17-dehydrogenase / 3alpha(17beta)-hydroxysteroid dehydrogenase (NAD+) (HSD17B2, K13368): human HSD17B2
* 17beta-estradiol 17-dehydrogenase / all-trans-retinol dehydrogenase (NAD+) / 3alpha(17beta)-hydroxysteroid dehydrogenase (NAD+) (HSD17B6, K13369): human HSD17B6
* 17beta-estradiol 17-dehydrogenase / 3alpha(17beta)-hydroxysteroid dehydrogenase (NAD+) / 3-oxoacyl-[acyl-carrier protein] reductase alpha subunit (HSD17B8, K13370): human HSD17B8
* 17beta-estradiol 17-dehydrogenase / 3beta-hydroxysteroid 3-dehydrogenase (HSD17B7, K13373): human HSD17B7

Comment:
* NAD+ (see R08945)
